Organism: Mus musculus
Source: miRTarBase
Content: experimentally tested microRNA to target interactions; genes are those of the organism named

Weak evidence from HITS-CLIP聽, PMID 24038734 (1):
Anxa4

microRNA: hsa-miR-548u
